The Vasculature Complexity and Connectivity (VCC) Family (TC 8.A.175)
============================================================

Transporter Classification Database family. Class 8: Accessory Factors Involved in Transport; subclass 8.A: Auxiliary transport proteins.

The Vasculature Complexity and Connectivity (VCC) Family Arabidopsis VASCULATURE COMPLEXITY AND CONNECTIVITY (VCC) is a plant-specific transmembrane protein that controls the development of veins in cotyledons. Yanagisawa et al. 2021 showed that the expression and localization of PIN1 (TC# 2.A.69.1.1) is altered in vcc developing cotyledons, and that overexpression of PIN1-GFP partially rescues the vascular defects of vcc mutants. Genetic analyses suggested that VCC and PINOID (PID), a kinase that regulates PIN1 polarity, are both required for PIN1-mediated control of vasculature development. VCC expression is upregulated by auxin, likely as part of a positive feedback loop for the progression of vascular development. VCC and PIN1 localized to the plasma membrane in pre-procambial cells but were actively redirected to vacuoles in procambial cells for degradation. In the vcc mutant, PIN1 failed to properly polarize in pre-procambial cells during the formation of basal strands, and instead, it was prematurely degraded in vacuoles. VCC plays a role in the localization and stability of PIN1, which is crucial for the transition of pre-procambial cells into procambial cells that are involved in the formation of basal lateral strands in embryonic cotyledons (Yanagisawa et al. 2021).